Reaction: H(+) (MNXM1) + 3'-amino-3'-deoxyadenosine (MNXM9936) + phosphate (MNXM9) = 3'-Amino-3'-deoxy-AMP (MNXM734789) + H2O (WATER)
Mass and charge balanced.

The same reaction in each source database:
- MetaCyc: 3'-amino-3'-deoxy-AMP + H2O => 3'-amino-3'-deoxyadenosine + phosphate
- ModelSEED: H2O + 3'-Amino-3'-deoxy-AMP = Phosphate + 3'-amino-3'-deoxy adenosine

Names: RXN-9447.c

Source identifiers: MetaCyc RXN-9447, ModelSEED rxn25576
MetaNetX MNXR122824
